# N-Acetyl-L-phenylalanyl-L-diiodotyrosine
KEGG compound C04418
Also called: N-Acetylphenylalanyl-3,5-diiodotyrosine

## Properties
  Formula: C20H20I2N2O5
  Exact mass: 621.9462
  Mol weight: 622.1921

## Cross-references
  CAS: 3786-08-1
  PubChem: 7050
  ChEBI: 28253
  NIKKAJI: J207.953D
